16-alpha-D-Mannosyloligosaccharides (cpd21810) in ModelSEED biochemistry

formula C24H41O21R, charge 0; SMILES *O[C@H]1O[C@H](CO[C@H]2O[C@H](CO[C@H]3O[C@H](CO[C@H]4O[C@H](CO)[C@@H](O)[C@H](O)[C@@H]4O)[C@@H](O)[C@H](O)[C@@H]3O)[C@@H](O)[C@H](O)[C@@H]2O)[C@@H](O)[C@H](O)[C@@H]1O

Synonyms: a (1->6)-alpha-D-mannose-(1->6)alpha-D-mannosyl-oligosaccharide; a 1,6-alpha-D-mannosyloligosaccharide

MetaCyc 16-alpha-D-Mannosyloligosaccharides

Formed in:
- H2O + Unbranched-1-6-Mannan <=> 2 16-alpha-D-Mannosyloligosaccharides (rxn46823, EC 3.2.1.101)
Consumed in:
- H2O + 16-alpha-D-Mannosyloligosaccharides <=> alpha-D-Mannose + alpha1,6-D mannobiose (rxn17893, EC 3.2.1.101)